Ligand: compound 8e [PMID: 24432909]
Type: synthetic organic

Targets:
1. ALK receptor tyrosine kinase [ALK] (inhibitor, inhibition; pIC50 9.1; human; PMID 24432909)
2. c-ros oncogene 1, receptor tyrosine kinase [ROS1] (inhibitor, inhibition; pKi 10.7; human; PMID 24432909)
3. FER tyrosine kinase [FER] (inhibitor, inhibition; pIC50 8.7; human; PMID 24432909)
4. FES proto-oncogene, tyrosine kinase [FES] (inhibitor, inhibition; pIC50 8.3; human; PMID 24432909)
5. leukocyte receptor tyrosine kinase [LTK] (inhibitor, inhibition; pIC50 8.7; human; PMID 24432909)
6. mitogen-activated protein kinase kinase kinase 9 [MAP3K9] (inhibitor, inhibition, non-selective; pIC50 7.4; human; PMID 29863360)
7. neurotrophic receptor tyrosine kinase 2 [NTRK2] (inhibitor, inhibition; pIC50 8.4; human; PMID 24432909)